1-O-hexadecyl-2-acetyl-sn-glycero-3-phosphate (cpd41004) in ModelSEED biochemistry

formula C21H41O7P, charge -2; SMILES CCCCCCCCCCCCCCCCOC[C@H](COP(=O)([O-])[O-])OC(C)=O; InChIKey LFXXHOKHXNWYDX-OAQYLSRUSA-L

Synonyms: (2R)-2-acetoxy-3-(hexadecyloxy)propyl phosphate; 1-O-hexadecyl-2-acetyl-sn-glycero-3-phosphate(2-); 1-O-palmityl-2-acetyl-sn-glycero-3-phosphate(2-); 1-hexadecyl-2-acetyl-sn-glycero-3-phosphate(2-); PA O-16:0/2:0(2-)

ChEBI 78385

Formed in:
- ATP + 1-O-hexadecyl-2-acetyl-sn-glycerol <=> ADP + H+ + 1-O-hexadecyl-2-acetyl-sn-glycero-3-phosphate (rxn51420)
Consumed in:
- H2O + 1-O-hexadecyl-2-acetyl-sn-glycero-3-phosphate => Acetate + H+ + 1-O-hexadecyl-sn-glycero-3-phosphate (rxn51427)